PpGpp biosynthesis in Staphylococcus aureus (strain MW2)

Class: Purine metabolism

Sub-pathway: ppGpp from GTP
Step 1 of 2: GTP pyrophosphokinase, gene relA (MW1584), UniProt P0A0E9, EC 2.7.6.5
  GTP + ATP = guanosine 3'-diphosphate 5'-triphosphate + AMP [RHEA:22088]
  Function: In eubacteria ppGpp (guanosine 3'-diphosphate 5'-diphosphate) is a mediator of the stringent response that coordinates a variety of cellular activities in response to changes in nutritional abundance. This enzyme catalyzes the formation of pppGpp which is then hydrolyzed to form ppGpp (By similarity).
